Compound: Malonylapiin
KEGG compound C05622
Also called: Apigenin 7-O-[beta-D-apiosyl-(1->2)-(6-malonyl-beta-D-glucoside)]

Properties
  Formula: C29H30O17
  Exact mass: 650.1483
  Mol weight: 650.54

Reactions
  Malonyl-CoA + Apigenin 7-O-[beta-D-apiosyl-(1->2)-beta-D-glucoside] <=> CoA + Malonylapiin (R04618, EC 2.3.1.115)

Pathways
  Flavone and flavonol biosynthesis (map00944)

Classification
  Lipids > PK  Polyketides > PK12 Flavonoids > PK1211 Flavones and Flavonols
  Phytochemical compounds > Flavonoids > Flavonoids > Flavones
  Glycosides > O-glycosides > Flavonoid glycosides > Flavones and flavonols

Cross-references
  PubChem: 7939
  NIKKAJI: J2.433.390F
